# compound 9 [PMID: 15615544]
Type: synthetic organic

Targets:
- dihydrofolate reductase [DHFR] (inhibitor, inhibition; pKi 10.5; human; PMID 15615544)
- Reduced folate transporter 1 [SLC19A1] (inhibitor, inhibition; pKi 6.6; human; PMID 15615544)